A drug

[Properties]
- Formula: C22H17Cl2F6N3O3
- Exact mass: 555.0551
- Mol weight: 556.28

[Efficacy]
- Ectoparasiticide (veterinary)

This drug is Fluralaner (USAN/INN).
KEGG drug D10402

[Comment]
- Treatment of animal flea and tick infestations

[Cross-references]
- CAS: 864731-61-3
- PubChem: 172232495
